Lipoprotein biosynthesis (diacylglyceryl transfer) in Stutzerimonas stutzeri (strain A1501) (Pseudomonas stutzeri)

Class: Protein modification

Member: Phosphatidylglycerol--prolipoprotein diacylglyceryl transferase, gene lgt (PST_0413), UniProt A4VGL8, EC 2.5.1.145
  L-cysteinyl-[prolipoprotein] + a 1,2-diacyl-sn-glycero-3-phospho-(1'-sn-glycerol) = an S-1,2-diacyl-sn-glyceryl-L-cysteinyl-[prolipoprotein] + sn-glycerol 1-phosphate + H(+) [RHEA:56712]
  Location: Cell inner membrane; Multi-pass membrane protein
  Evidence for the pathway: by sequence model
